# cyclin-dependent kinase-like
KEGG ortholog K08824
Symbol: CDKL
EC: 2.7.11.22

Diseases
  Early infantile epileptic encephalopathy (H00606)
  Early myoclonic encephalopathy (H01819)

Functional classification
  KEGG Orthology (KO) > Brite Hierarchies > Protein families: metabolism > Protein kinases
  Enzymes > 2. Transferases > 2.7  Transferring phosphorus-containing groups > 2.7.11  Protein-serine/threonine kinases > 2.7.11.22  cyclin-dependent kinase
  Protein kinases > Serine/threonine kinases: CMGC group > CDKL family

Genes in model organisms
  Homo sapiens (human): CDKL4, CDKL3, CDKL5, CDKL1, CDKL2
  Mus musculus (house mouse): Cdkl3, Cdkl4, Cdkl5, Cdkl2, Cdkl1
  Drosophila melanogaster (fruit fly): CG7236
  Caenorhabditis elegans (nematode): cdkl-1
  Rattus norvegicus (rat): Cdkl5, Cdkl2, Cdkl1, Cdkl4, Cdkl3
  Danio rerio (zebrafish): cdkl1, cdkl5

References
  Montini E et al. Identification and characterization of a novel serine-threonine kinase gene from the Xp22 region. Genomics 51:427-33 (1998) PMID:9721213
